a long-chain primary fatty alcohol + NADP(+) = a long-chain fatty aldehyde + NADPH + H(+)
Rhea reaction RHEA:59452

Participants:
- a long-chain primary fatty alcohol [long-chain primary fatty alcohol]: CHEBI:77396; formula CH3OR, charge 0; SMILES *CO
- NADP(+) [NADP(3−)]: CHEBI:58349; formula C21H25N7O17P3, charge -3; SMILES NC(=O)c1ccc[n+]([C@@H]2O[C@H](COP(=O)([O-])OP(=O)([O-])OC[C@H]3O[C@@H](n4cnc5c(N)ncnc54)[C@H](OP(=O)([O-])[O-])[C@@H]3O)[C@@H](O)[C@H]2O)c1
- a long-chain fatty aldehyde [long-chain fatty aldehyde]: CHEBI:17176; formula CHOR, charge 0; SMILES *C=O
- NADPH [NADPH(4−)]: CHEBI:57783; formula C21H26N7O17P3, charge -4; SMILES NC(=O)C1=CN([C@@H]2O[C@H](COP(=O)([O-])OP(=O)([O-])OC[C@H]3O[C@@H](n4cnc5c(N)ncnc54)[C@H](OP(=O)([O-])[O-])[C@@H]3O)[C@@H](O)[C@H]2O)C=CC1
- H(+) [hydron]: CHEBI:15378; formula H, charge 1; SMILES [H+]
Reaction SMILES (left to right): *CO.NC(=O)C1=CC=C[N+]([C@@H]2O[C@H](COP(=O)([O-])OP(=O)([O-])OC[C@H]3O[C@@H](N4C=NC5=C4N=CN=C5N)[C@H](OP(=O)([O-])[O-])[C@@H]3O)[C@@H](O)[C@H]2O)=C1>>*C([H])=O.NC(=O)C1=CN([C@@H]2O[C@H](COP(=O)([O-])OP(=O)([O-])OC[C@H]3O[C@@H](N4C=NC5=C4N=CN=C5N)[C@H](OP(=O)([O-])[O-])[C@@H]3O)[C@@H](O)[C@H]2O)C=CC1.[H+]
Status: approved, chemically balanced.
Gene Ontology function: GO:0008106 alcohol dehydrogenase (NADP+) activity
Specific form of: a primary alcohol + NADP(+) = an aldehyde + NADPH + H(+) (RHEA:15937)
General form of 3 reaction(s):
- tetradecan-1-ol + NADP(+) = tetradecanal + NADPH + H(+) (RHEA:59456)
- hexadecan-1-ol + NADP(+) = hexadecanal + NADPH + H(+) (RHEA:59460)
- octadecan-1-ol + NADP(+) = octadecanal + NADPH + H(+) (RHEA:59464)

Literature: PMID:27134112
